Identification of key genes and metabolic pathways regulating GBC progression through integrated multi-omics analysis
GPX3 suppresses gallbladder cancer progression by modulating redox balance, glycolysis, and anti-tumor immunity. Zuyi Ma, et al. Oncogenesis. 2026 Dec;15(1). PMC13172071, F4

This figure showcases the use of RNA-sequencing, proteomics, and metabolomics to identify key molecular targets in GBC. GPX3 was identified as a critical gene linked to oxidative stress and glycolysis through an integrated analysis of DEGs, proteins, and metabolites. Blue circles indicate downregulated entities, and red circles indicate upregulated ones. The yellow star highlights GPX3’s central role. GPX3 Glutathione Peroxidase 3, DEGs Differentially Expressed Genes, DEPs Differentially Expressed Proteins, DEMs Differentially Expressed Metabolites. (Created with BioRender.com)
